Curated chemical-gene interactions, Comparative Toxicogenomics Database
Organism: Danio rerio

Interactions in context:
- [Toluene co-treated with Xylenes co-treated with ethylbenzene co-treated with Benzene co-treated with the compound co-treated with Formaldehyde] results in decreased methylation of ADRB2B gene (PMID 38070821)
- [Toluene co-treated with Xylenes co-treated with ethylbenzene co-treated with Benzene co-treated with the compound co-treated with Formaldehyde] results in decreased methylation of CACNG2A gene (PMID 38070821)
- [Toluene co-treated with Xylenes co-treated with ethylbenzene co-treated with Benzene co-treated with the compound co-treated with Formaldehyde] results in increased expression of CACNG2A mRNA (PMID 38070821)
- [Toluene co-treated with Xylenes co-treated with ethylbenzene co-treated with Benzene co-treated with the compound co-treated with Formaldehyde] results in increased methylation of CACNG6B gene (PMID 38070821)
- [Toluene co-treated with Xylenes co-treated with ethylbenzene co-treated with Benzene co-treated with the compound co-treated with Formaldehyde] results in decreased methylation of CAMK2G1 gene (PMID 38070821)
- [Toluene co-treated with Xylenes co-treated with ethylbenzene co-treated with Benzene co-treated with the compound co-treated with Formaldehyde] results in increased expression of CAMK2G1 mRNA (PMID 38070821)
- [Toluene co-treated with Xylenes co-treated with ethylbenzene co-treated with Benzene co-treated with the compound co-treated with Formaldehyde] results in decreased expression of CCL27A mRNA (PMID 38070821)
- [Toluene co-treated with Xylenes co-treated with ethylbenzene co-treated with Benzene co-treated with the compound co-treated with Formaldehyde] results in decreased expression of CYP2K18 mRNA (PMID 38070821)
- [Toluene co-treated with Xylenes co-treated with ethylbenzene co-treated with Benzene co-treated with the compound co-treated with Formaldehyde] results in increased expression of DAAM1A mRNA (PMID 38070821)
- [Toluene co-treated with Xylenes co-treated with ethylbenzene co-treated with Benzene co-treated with the compound co-treated with Formaldehyde] results in increased methylation of DAAM1A gene (PMID 38070821)
- [Toluene co-treated with Xylenes co-treated with ethylbenzene co-treated with Benzene co-treated with the compound co-treated with Formaldehyde] results in decreased expression of DSC2L mRNA (PMID 38070821)
- [Toluene co-treated with Xylenes co-treated with ethylbenzene co-treated with Benzene co-treated with the compound co-treated with Formaldehyde] results in increased methylation of DSC2L gene (PMID 38070821)
- [Toluene co-treated with Xylenes co-treated with ethylbenzene co-treated with Benzene co-treated with the compound co-treated with Formaldehyde] results in increased expression of EP300B mRNA (PMID 38070821)
- [Toluene co-treated with Xylenes co-treated with ethylbenzene co-treated with Benzene co-treated with the compound co-treated with Formaldehyde] results in increased methylation of EP300B gene (PMID 38070821)
- [Toluene co-treated with Xylenes co-treated with ethylbenzene co-treated with Benzene co-treated with the compound co-treated with Formaldehyde] results in decreased expression of FGF19 mRNA (PMID 38070821)
- [Toluene co-treated with Xylenes co-treated with ethylbenzene co-treated with Benzene co-treated with the compound co-treated with Formaldehyde] results in decreased methylation of FGFR1A gene (PMID 38070821)
- [Toluene co-treated with Xylenes co-treated with ethylbenzene co-treated with Benzene co-treated with the compound co-treated with Formaldehyde] results in decreased expression of GHRH mRNA (PMID 38070821)
- [Toluene co-treated with Xylenes co-treated with ethylbenzene co-treated with Benzene co-treated with the compound co-treated with Formaldehyde] results in decreased methylation of GRK3 gene (PMID 38070821)
- [Toluene co-treated with Xylenes co-treated with ethylbenzene co-treated with Benzene co-treated with the compound co-treated with Formaldehyde] results in increased expression of GRK3 mRNA (PMID 38070821)
- [Toluene co-treated with Xylenes co-treated with ethylbenzene co-treated with Benzene co-treated with the compound co-treated with Formaldehyde] results in decreased expression of HBBE3 mRNA (PMID 38070821)
- [Toluene co-treated with Xylenes co-treated with ethylbenzene co-treated with Benzene co-treated with the compound co-treated with Formaldehyde] results in decreased methylation of HCN4L gene (PMID 38070821)
- [Toluene co-treated with Xylenes co-treated with ethylbenzene co-treated with Benzene co-treated with the compound co-treated with Formaldehyde] results in increased expression of HCN4L mRNA (PMID 38070821)
- [Toluene co-treated with Xylenes co-treated with ethylbenzene co-treated with Benzene co-treated with the compound co-treated with Formaldehyde] results in increased expression of HE1.1 mRNA (PMID 38070821)
- Azacitidine inhibits the reaction [[Toluene co-treated with Xylenes co-treated with ethylbenzene co-treated with Benzene co-treated with the compound co-treated with Formaldehyde] results in decreased expression of HGFA mRNA] (PMID 38070821)
- [Toluene co-treated with Xylenes co-treated with ethylbenzene co-treated with Benzene co-treated with the compound co-treated with Formaldehyde] results in decreased expression of HGFA mRNA (PMID 38070821)
- [Toluene co-treated with Xylenes co-treated with ethylbenzene co-treated with Benzene co-treated with the compound co-treated with Formaldehyde] results in decreased methylation of HGFA gene (PMID 38070821)
- [Toluene co-treated with Xylenes co-treated with ethylbenzene co-treated with Benzene co-treated with the compound co-treated with Formaldehyde] results in increased expression of LEPB mRNA (PMID 38070821)
- [Toluene co-treated with Xylenes co-treated with ethylbenzene co-treated with Benzene co-treated with the compound co-treated with Formaldehyde] results in decreased methylation of LRP6 gene (PMID 38070821)
- [Toluene co-treated with Xylenes co-treated with ethylbenzene co-treated with Benzene co-treated with the compound co-treated with Formaldehyde] results in increased expression of MAP4K3A mRNA (PMID 38070821)
- [Toluene co-treated with Xylenes co-treated with ethylbenzene co-treated with Benzene co-treated with the compound co-treated with Formaldehyde] results in increased methylation of MAP4K3A gene (PMID 38070821)
- [Toluene co-treated with Xylenes co-treated with ethylbenzene co-treated with Benzene co-treated with the compound co-treated with Formaldehyde] results in decreased phosphorylation of MAPK1 protein (PMID 38070821)
- [Toluene co-treated with Xylenes co-treated with ethylbenzene co-treated with Benzene co-treated with the compound co-treated with Formaldehyde] results in decreased phosphorylation of MAPK3 protein (PMID 38070821)
- [Toluene co-treated with Xylenes co-treated with ethylbenzene co-treated with Benzene co-treated with the compound co-treated with Formaldehyde] results in decreased phosphorylation of MAPK8 protein (PMID 38070821)
- [Toluene co-treated with Xylenes co-treated with ethylbenzene co-treated with Benzene co-treated with the compound co-treated with Formaldehyde] results in increased expression of MEF2CB mRNA (PMID 38070821)
- [Toluene co-treated with Xylenes co-treated with ethylbenzene co-treated with Benzene co-treated with the compound co-treated with Formaldehyde] results in increased methylation of MEF2CB gene (PMID 38070821)
- [Toluene co-treated with Xylenes co-treated with ethylbenzene co-treated with Benzene co-treated with the compound co-treated with Formaldehyde] results in increased expression of NTRK1 mRNA (PMID 38070821)
- [Toluene co-treated with Xylenes co-treated with ethylbenzene co-treated with Benzene co-treated with the compound co-treated with Formaldehyde] results in increased methylation of NTRK1 gene (PMID 38070821)
- [Toluene co-treated with Xylenes co-treated with ethylbenzene co-treated with Benzene co-treated with the compound co-treated with Formaldehyde] results in increased expression of PROX1A mRNA (PMID 38070821)
- [Toluene co-treated with Xylenes co-treated with ethylbenzene co-treated with Benzene co-treated with the compound co-treated with Formaldehyde] results in increased methylation of PROX1A gene (PMID 38070821)
- [Toluene co-treated with Xylenes co-treated with ethylbenzene co-treated with Benzene co-treated with the compound co-treated with Formaldehyde] results in decreased methylation of RAPGEF3 gene (PMID 38070821)
- [Toluene co-treated with Xylenes co-treated with ethylbenzene co-treated with Benzene co-treated with the compound co-treated with Formaldehyde] results in increased expression of RAPGEF3 mRNA (PMID 38070821)
- [Toluene co-treated with Xylenes co-treated with ethylbenzene co-treated with Benzene co-treated with the compound co-treated with Formaldehyde] results in increased methylation of RBPJB gene (PMID 38070821)
- [Toluene co-treated with Xylenes co-treated with ethylbenzene co-treated with Benzene co-treated with the compound co-treated with Formaldehyde] results in decreased expression of SCPP9 mRNA (PMID 38070821)
- [Toluene co-treated with Xylenes co-treated with ethylbenzene co-treated with Benzene co-treated with the compound co-treated with Formaldehyde] results in increased expression of TAOK3A mRNA (PMID 38070821)
- [Toluene co-treated with Xylenes co-treated with ethylbenzene co-treated with Benzene co-treated with the compound co-treated with Formaldehyde] results in increased methylation of TAOK3A gene (PMID 38070821)
- [Toluene co-treated with Xylenes co-treated with ethylbenzene co-treated with Benzene co-treated with the compound co-treated with Formaldehyde] results in decreased expression of UGT5A4 mRNA (PMID 38070821)
- [Toluene co-treated with Xylenes co-treated with ethylbenzene co-treated with Benzene co-treated with the compound co-treated with Formaldehyde] results in increased expression of VTG1 mRNA (PMID 38070821)
- [Toluene co-treated with Xylenes co-treated with ethylbenzene co-treated with Benzene co-treated with the compound co-treated with Formaldehyde] results in increased expression of VTG5 mRNA (PMID 38070821)

Effects on cell and tissue processes:
- [Toluene co-treated with Xylenes co-treated with ethylbenzene co-treated with Benzene co-treated with the compound co-treated with Formaldehyde] results in increased positive regulation of DNA methylation, in Embryo, Nonmammalian (PMID 38070821)

Compound: Styrene (MeSH D020058)
